A drug

Properties
Formula: C13H16N2O2
Exact mass: 232.1212
Mol weight: 232.28

Efficacy
Analgesic, Antianxiety, Sedative-hypnotic

Name of this drug: Tasipimidine (USAN/INN)
KEGG drug D11635

Comment
Chemical structure group: DG03068

Cross-references
CAS: 1465908-70-6
PubChem: 405226502
